Candidate Drosophila melanogaster genes, from OCR of the figure and alias matching: app, ab, Ass

Caption: Proteolytic processing of amyloid precursor protein. In the nonamyloidogenic pathway, transmembrane APP is cleaved by α-secretase followed by γ-secretase generating a nontoxic P3 fragment and α C-terminal fragments (α-CTFs), thus preventing the generation of toxic Aβ. Alternatively, the amyloidogenic pathway involves sequential cleavages of APP by β-secretase followed by γ-secretase complex, thus generating toxic Aβ peptides in addition to the β-CTFs and amyloid precursor protein intracellular domain (AICD). The accumulation of Aβ peptides promotes oligomerisation and formation of insoluble plaques.
Paper: Using Drosophila Models of Amyloid Toxicity to Study Autophagy in the Pathogenesis of Alzheimer's Disease. Louise O'Keefe, et al. Biomed Res Int. 2018;2018:5195416. PMC5985114, F1
Pathway figure: Proteolytic processing of amyloid precursor protein
